UMP biosynthesis via salvage pathway in Aeromonas salmonicida (strain A449)

Class: Pyrimidine metabolism

Sub-pathway: UMP from uracil
Step 1 of 1: Uracil phosphoribosyltransferase, gene upp (ASA_1511), UniProt A4SL29, EC 2.4.2.9
  UMP + diphosphate = 5-phospho-alpha-D-ribose 1-diphosphate + uracil [RHEA:13017]
  Cofactors: Mg(2+)
  Regulation: Allosterically activated by GTP.
  Function: Catalyzes the conversion of uracil and 5-phospho-alpha-D-ribose 1-diphosphate (PRPP) to UMP and diphosphate.
  Evidence for the pathway: by sequence model

Sub-pathway: UMP from uridine
Step 1 of 1: Uridine kinase, gene udk (ASA_2068), UniProt A4SML3, EC 2.7.1.48
  uridine + ATP = UMP + ADP + H(+) [RHEA:16825]
  cytidine + ATP = CMP + ADP + H(+) [RHEA:24674]
  Location: Cytoplasm
  Evidence for the pathway: by sequence model
